Pathway: 4-aminobutanoate degradation
Organism: Mycobacterium tuberculosis (strain ATCC 25618 / H37Rv)

Class: Amino-acid degradation

Member: 4-aminobutyrate aminotransferase, gene gabT (Rv2589), UniProt P9WQ79, EC 2.6.1.19, 2.6.1.22
  4-aminobutanoate + 2-oxoglutarate = succinate semialdehyde + L-glutamate [RHEA:23352]
  (S)-3-amino-2-methylpropanoate + 2-oxoglutarate = 2-methyl-3-oxopropanoate + L-glutamate [RHEA:13993]
  Cofactors: pyridoxal 5'-phosphate
